Relations of Homo sapiens IGKV3OR2-268 in Comparative Toxicogenomics Database, through Pathway Commons

IGKV3OR2-268 is affected by acrylamide [PMID 32763439].